Reaction: CDP-choline (MNXM1103046) + Dag hs 20 4 20 4 (MNXM146141) = CMP (MNXM1103302) + Pchol hs 20 4 20 4 (MNXM147587)
Not balanced or not checked.

The same reaction in each source database:
- BiGG: CMP C9H12N3O8P + H+ + Pchol hs 20 4 20 4[c] = CDPcholine C14H25N4O11P2 + Dag hs 20 4 20 4[c]

Names: CEPTC 20 4 20 4

Source identifiers: BiGG CEPTC_20_4_20_4
MetaNetX MNXR96609
